EC 1.3.1.102: 2-alkenal reductase (NADP(+))

Other names: NADPH-dependent alkenal/one oxidoreductase
Class: Oxidoreductases (EC 1.-.-.-) > Acting on the CH-CH group of donors (EC 1.3.-.-) > With NAD(+) or NADP(+) as acceptor (EC 1.3.1.-)
Reaction catalysed:
- an n-alkanal + NADP(+) = an alk-2-enal + NADPH + H(+)
Rhea reactions: an n-alkanal + NADP(+) = an alk-2-enal + NADPH + H(+) (RHEA:13737); 1-nitrocyclohexan + NADP(+) = 1-nitrocyclohexene + NADPH + H(+) (RHEA:36731)
Comments:
- Shows highest activity with 1-nitrocyclohexene but also has significant activity with 2-methylpentenal and trans-cinnamaldehyde.
- Involved in the detoxification of alpha,beta-unsaturated aldehydes and ketones.
- Has very low activity with NAD as reductant (cf. EC 1.3.1.74).

Swiss-Prot proteins (1 in 1 organisms):
- Nicotiana tabacum (Common tobacco): DBR (Q9SLN8)
